MNXR163231: UDP 2 acetamido 2 deoxy D quinovoseundecaprenylphosphate transferase

Reaction: Undecaprenyl diphospho 2 acetamido 2 deoxy D quinovose + UMP = UDP 2 acetamido 2 deoxy D quinovose + Undecaprenyl phosphate
Not balanced or not checked.

The same reaction in each source database:
- BiGG UQUIVOT (UDP 2 acetamido 2 deoxy D quinovoseundecaprenylphosphate transferase): UMP C9H11N2O9P + Undecaprenyl diphospho 2 acetamido 2 deoxy D quinovose = Undecaprenyl phosphate + UDP 2 acetamido 2 deoxy D quinovose
